One subsystem of Smallbone2013 - Yeast metabolic model with modular rate law (BioModels BIOMD0000000472), a genome-scale metabolic model of Saccharomyces cerevisiae S288C: 11 reactions.
The model assigns no subsystems; reactions are grouped by the KEGG pathway of their KEGG reaction, so a group may be only a fragment of its pathway.

1. 5,10-methylenetetrahydrofolate reductase (NADPH)
   5,10-methylenetetrahydrofolate + NADPH <=> 5-methyltetrahydrofolate + NADP(+)  (cell)

2. methionine synthase
   5-methyltetrahydrofolate + L-homocysteine <=> L-methionine + THF  (cell)

3. dihydrofolate reductase
   dihydrofolic acid + NADPH <=> NADP(+) + THF  (cell)

4. methylenetetrahydrofolate dehydrogenase (NADP)
   5,10-methylenetetrahydrofolate + NADP(+) <=> 5,10-methenyl-THF + NADPH  (cell)

5. methenyltetrahydrifikate cyclohydrolase
   5,10-methenyl-THF <=> 10-formyl-THF  (cell)

6. formate-tetrahydrofolate ligase
   10-formyl-THF + ADP + phosphate <=> ATP + formate + THF  (cell)

7. glycinamide ribotide transformylase
   10-formyl-THF + 5-phospho-ribosyl-glycineamide <=> 5'-phosphoribosyl-N-formylglycineamide + THF  (cell)

8. glycine hydroxymethyltransferase
   L-serine + THF <=> 5,10-methylenetetrahydrofolate + L-glycine  (cell)

9. methylenetetrahydrofolate dehydrogenase (NAD)
   5,10-methylenetetrahydrofolate + NAD <=> 5,10-methenyl-THF + NADH  (cell)

10. thymidylate synthase
   5,10-methylenetetrahydrofolate + dUMP <=> dihydrofolic acid + dTMP  (cell)

11. phosphoribosylaminoimidazolecarboxamide formyltransferase
   10-formyl-THF + AICAR <=> phosphoribosyl-formamido-carboxamide + THF  (cell)

Subsystem: One carbon pool by folate